Caption: Elimination of amino-acids.The carbon skeletons of amino acids are broken down into metabolites that can either be oxidized into CO2 and H2O to generate ATP, or can be used for gluconeogenesis. The catabolism of amino acidsaccounts for 10 to 15% of the human body’s energy production. Each of the 20 amino acids has aseparate catabolic pathway, yet all 20 pathways converge into 5 intermediates, all of which can enter thecitric acid cycle. From the citric acid cycle the carbon skeletons can be completely oxidized into CO2 or diverted into gluconeogensis or ketogenesis. Glucogenic amino acids are broken down into one of the following metabolites: pyruvate, α-ketoglutarate, succinyl CoA, fumarate or oxaloacetate. Ketogenic amino acids are broken down intoacetoacetate or acetyl-CoA. Larger amino acids, tryptophan, phenylalanine, tyrosine, isoleucine andthreonine are both glucogenic and ketogenic. Only two amino acids are purely ketogenic they are lysine and leucine. If two of the amino acids are purely ketogenic and five amino acids are both ketogenic and glucogenic, than that leaves 13 amino acids that are purely glucogenic: Arginine, Glutamate, Glutamine, Histidine, Proline, Valine, Methionine, Aspartate, Asparagninen, Alaanine, Serine, Cysteine, and Glycine [].
Paper: Pro-Dopamine Regulator – (KB220) to Balance Brain Reward Circuitry in Reward Deficiency Syndrome (RDS). Kenneth Blum, et al. J Reward Defic Syndr Addict Sci. 2017;3(1):3-13. PMC5551501, F2
Pathway figure: Elimination of amino-acids.The carbon skeletons of amino acids are broken down into metabolites that can either be oxidized into CO2 and H2O to generate ATP, or can be used for gluconeogenesis
